Candidate Homo sapiens genes, from OCR of the figure and alias matching: FOXO1, HIF1A, SOX9
Candidate Mus musculus genes, from OCR of the figure and alias matching: Foxo1, Hif1a, Sox9

Caption: Proposed mechanism for the differential response of tenocytes to oxidative stress under different extracellular glucose concentrations. Oxidative stress results in upregulation of both FOXO1 as well as HIF1α. Under high-glucose conditions, miR28-5p levels are also upregulated, particularly in oxidative stress-exposed cells. miR28-5p directly inhibits expression of the p53 deacetylase sirtuin 3, allowing accumulation of acetylated p53. FOXO1 promotes transcription of bim, the gene product of which is a proapoptotic protein. p53 inhibits expression of miR17-92, a cluster of miRNAs including the bim repressor miR17-5p. Downregulation of miR17-92 by p53 coupled with increased bim transcription by FOXO1 allows accumulation of bim RNA levels and increased bim-mediated apoptosis. Under low-glucose conditions, however, the miR28-5p–sirt3-p53 pathway is not stimulated. Instead, p38 MAPK is activated and acts on both FOXO1 and HIF1α, resulting in the inhibition of FOXO1 transcriptional activity and activation of HIF1α. HIF1α promotes the expression of sox9 and scleraxis, two genes whose products are essential for tenocyte differentiation
Paper: Cell differentiation versus cell death: extracellular glucose is a key determinant of cell fate following oxidative stress exposure. R C Poulsen, et al. Cell Death Dis. 2014 Feb;5(2):e1074. PMC3944267, F8
Pathway figure: Proposed mechanism for the differential response of tenocytes to oxidative stress under different extracellular glucose concentrations
